Type: peptide

Targets:
1. B1 receptor [Bdkrb1] (agonist, full agonist; pKi 5.1-5.3; rat; PMID 10422787)
2. B1 receptor [Bdkrb1] (agonist, full agonist; pKi 6.7; mouse; PMID 8856107)
3. B1 receptor [BDKRB1] (agonist, full agonist; pKi 4.0; human; PMID 9111052)
4. B2 receptor [BDKRB2] (agonist, full agonist; pIC50 7.0-9.3; human; PMID 8302267, 9203620)
5. B2 receptor [Bdkrb2] (agonist, full agonist; pIC50 9.3; mouse; PMID 8302267)

Ligand: bradykinin